A pathway in Homo sapiens.

Interactions (the order is not curated; it follows the arrows of the diagram):
1. SWI/SNF complex activity (SMARCE1, SMARCA2, ATRX, SRCAP, ARID1A) leads to HIST1H1E (H1-4):HIST1H2AL (H2AC16) complex (dashed line)
2. HIST1H1E (H1-4):HIST1H2AL (H2AC16) complex leads to [Chromatin remodeling]
3. DNA damage [nucleus] leads to ATM
4. DNA damage [nucleus] leads to PRKDC
5. ATM inhibits CREBBP
6. ATM leads to SMC1A
7. ATM leads to BRCA1
8. ATM leads to TP53
9. ATM leads to CHEK1
10. CREBBP leads to [Growth control / homeostasis]
11. SMC1A leads to [DNA repair]
12. BRCA1 leads to CHEK2
13. CHEK2 inhibits TLK1
14. TLK1 leads to [S-phase progression]
15. TP53 leads to [Apoptosis]
16. CHEK1 leads to TP53
17. CHEK1 inhibits CDC2
18. CDC2 leads to [G2/M progression]
19. PRKDC leads to ATM
20. PRKDC leads to [DNA repair]
21. Histone acetyltransferase activity (BRD1, MORF4L1, EP300, KAT6A, KANSL1, CREBBP) leads to HIST1H1E (H1-4):HIST1H2AL (H2AC16) complex (dashed line)
22. Histone methyltransferase activity (CMTR2, NSD1, KMT2C, SETD2) leads to HIST1H1E (H1-4):HIST1H2AL (H2AC16) complex (dashed line)
23. UHRF1 inhibits CHEK1
24. Histone demethylase activity (JMJD1C, KDM6B, KDM6A, ARID5B) leads to HIST1H1E (H1-4):HIST1H2AL (H2AC16) complex (dashed line)
25. Histone deacetylase activity (ARID4B, BCORL1, BCOR) leads to HIST1H1E (H1-4):HIST1H2AL (H2AC16) complex (dashed line)
26. IL17RD inhibits FGFR4
27. FGF16 leads to FGFR4:INSRR complex
28. FGFR4:INSRR complex leads to PIK3CA
29. PIK3CA leads to AKT1
30. AKT1 inhibits FOXO3
31. FOXO3 leads to [Apoptosis]
32. ERBB2IP (ERBIN) leads to ERBB2
33. ERBB2 leads to HRAS
34. HRAS leads to PIK3CA
35. HRAS leads to RAF1
36. RAF1 leads to MAP2K2
37. MAP2K2 leads to [Cell growth / migration]
38. CNTN6 leads to NOTCH1
39. NOTCH1 leads to NICD (NOTCH1) (inhibited by CTBP1, FBXW7, DTX4)
40. NICD (NOTCH1) leads to MYCN
41. NICD (NOTCH1) leads to MAML3
42. MYCN leads to Pathway activation
43. MAML3 leads to Pathway activation
44. (MYBL1, MYB) binds NFIB
45. (MYBL1, MYB) leads to NCOR1
46. NFIB leads to MYB depression
47. NCOR1 leads to CEBPA
48. NCOR1 leads to (MYCN, MYC)
49. CEBPA leads to [Growth / proliferation]
50. (MYCN, MYC) leads to MAX
51. MAX leads to [Growth / proliferation]
52. FOXP2 leads to CTBP1
53. CREBBP leads to NCOR1
54. (MAGI2, MAGI1) leads to PTEN
55. PTEN inhibits PIK3CA
56. SMARCA2 inhibits CEBPA
57. MYCBP leads to (MYCN, MYC)
58. MGA inhibits MAX

Genes and proteins (66): H1-4, H2AC16, PRKDC, BRD1, SMARCE1, NFIB, DTX4, ATM, CNTN6, ARID4B, MYCBP, CHEK1, CHEK2, MYCN, MORF4L1, ERBB2, FBXW7, HRAS, SMARCA2, FOXP2, MYBL1, TP53, MAML3, FGFR4, MAGI2, EP300, MYC, JMJD1C, CMTR2, BCORL1, MGA, ERBIN, MAGI1, KAT6A, SMC1A, CEBPA, CREBBP, PIK3CA, UHRF1, ATRX, KDM6B, MYB, RAF1, PTEN, TLK1, NSD1, KMT2C, KDM6A, AKT1, KANSL1, BCOR, FOXO3, FGF16, MAX, SETD2, CTBP1, NOTCH1, INSRR, MAP2K2, SRCAP, BRCA1, CDC2, ARID5B, NCOR1, ARID1A, IL17RD

Pathway name: Pathways affected in adenoid cystic carcinoma
Organism: Homo sapiens. WikiPathways WP3651.
Classified as: adenoid cystic carcinoma; DNA damage response pathway; breast adenoid cystic carcinoma; S phase pathway; chromatin remodeling pathway

Protein pathways altered by mutations in adenoid cystic carcinoma. Pathways include epigentic modification, DNA damage checkpoint signals, MYB/MYC signalling pathway, FGF/IGF/PI3K signalling, and notch signalling. In the epigenetic modification pathway, several complexes promote the activity of HIST1H1E/HIST1H2AL which regulate chromatin remodeling. In the DNA damage pathway DNA damage in the nucleus signals to ATM and PRKDC to induce DNA repair and suspend the cell cycle. ATM further activates proteins that induce either apoptosis or DNA repair and leads to the activation of proteins that inhibit progression in the cell cycle. The MYB/MYC pathway involves the activation of protein complexes involved in inducing cell growth and proliferation by CREBBP and MYCBP. However this pathway has feedback inhibition by the binding of the MYBL1/MYB complex to NFIB which depresses MYB activity. The FGF/IGF/PI3K signalling pathway involves the activation of the FGFR4/INSRR complex by FGF16 and ERBB2 activation by ERBB2IP which leads to a signalling cascade that inhibits apoptosis and promotes cell growth and migration. The notch pathway is activated by the biding of CNTN6 to Notch leading to pathway activation. This pathway is regulated by RoxP2, CTBP1, and DTX4/FBXW7. These pathways are from figure 4 from Ho et al.


Proteins on this pathway have targeted assays available via the CPTAC Assay Portal.

Linked pathways: Growth / proliferation; S-phase progression; Apoptosis; Growth control / homeostasis; DNA repair; Cell growth / migration; G2/M progression; Chromatin remodeling
Diagram labels: DNA damage / checkpoint signaling; Epigenetic modification; MYB/MYC signaling; Notch signaling; FGF / IGF / PI3K signaling
Notes on components:
- [Growth / proliferation]: Cell Cycle (Homo sapiens)
- [S-phase progression]: S Phase (Homo sapiens)
- ERBB2: ERBB Not Specified
- [Apoptosis]: Apoptosis (Homo sapiens)
- [Growth control / homeostasis]: Cell Cycle (Homo sapiens)
- [DNA repair]: Mismatch Repair (Homo sapiens)
- CEBPA: CEBP Not Specified
- [Cell growth / migration]: Pathway Identifier Not Found
- RAF1: RAF Not Specified
- AKT1: AKT Not Specified
- CTBP1: CTBP Not Specified
- NCOR1: Which NCOR not specified
- [Chromatin remodeling]: Chromatin modifying enzymes (Homo sapiens)
- NICD (NOTCH1): Using NOTCH identifier for NICD (Notch Intercellular Domain)
References:
- Ho AS et al. (2013) The mutational landscape of adenoid cystic carcinoma. Nat Genet. PMID 23685749